EC 4.1.3.32: 2,3-dimethylmalate lyase

Reaction catalysed:
- (2R,3S)-2,3-dimethylmalate = propanoate + pyruvate
Other names: (2R,3S)-2,3-dimethylmalate pyruvate-lyase
Comments:
- Forms part of the nicotinate-fermentation catabolism pathway in Eubacterium barkeri.
- Other enzymes involved in this pathway are EC 1.17.5.1, EC 1.3.7.1, EC 3.5.2.18, EC 1.1.1.291, EC 5.4.99.4, EC 5.3.3.6 and EC 4.2.1.85.
Class: Lyases (EC 4.-.-.-) > Carbon-carbon lyases (EC 4.1.-.-) > Oxo-acid-lyases (EC 4.1.3.-)
Rhea reactions: (2R,3S)-2,3-dimethylmalate = propanoate + pyruvate (RHEA:10472)
Cofactors recorded on its proteins: Mg(2+) (1)
Pathways recorded on its proteins:
- Cofactor degradation; nicotinate degradation; propanoate and pyruvate from 6-hydroxynicotinate (1)

Swiss-Prot proteins (1 in 1 organisms):
- Eubacterium barkeri (Clostridium barkeri): Dml (Q0QLE4)
